# carnitine O-acetyltransferase
KEGG ortholog K00624
Symbol: CRAT
EC: 2.3.1.7

[Reactions catalysed]
  Acetyl-CoA + Carnitine <=> CoA + O-Acetylcarnitine (R02396)

[Pathways]
  Peroxisome (map04146)
  Peroxisome - yeast (map04149)

[Diseases]
  Neurodegeneration with brain iron accumulation (H00833)

[Functional classification]
  Enzymes > 2. Transferases > 2.3  Acyltransferases > 2.3.1  Transferring groups other than aminoacyl groups > 2.3.1.7  carnitine O-acetyltransferase

[Genes in model organisms]
  Homo sapiens (human): CRAT
  Mus musculus (house mouse): Crat
  Drosophila melanogaster (fruit fly): CRAT, CG5122, CG5265
  Caenorhabditis elegans (nematode): B0395.3
  Saccharomyces cerevisiae (budding yeast): YAT1, YAT2, CAT2
  Rattus norvegicus (rat): Crat
  Danio rerio (zebrafish): cratb, crata, zgc:154046

[Cross-references]
  GO: 0004092 0004093 0004094

[References]
  Govindasamy L et al. Structural and mutational characterization of L-carnitine binding to human carnitine acetyltransferase. J Struct Biol 146:416-24 (2004) doi:10.1016/j.jsb.2004.01.011
